Organism: Homo sapiens

Regulation collected from pathway and interaction resources:
1. Signalling regulators without a cited paper, each activates [this complex]: BOC, CDON, GAS1, LRP2 [KEGG-MEDICUS]

Target: DHH+PTCH2
Identifier: complex of O43323_Q9Y6C5